Source: MetaCyc pathway diagram

Processes:
1. versicolorin B + NADP+ => versicolorin A + H+ + NADPH
   catalysed by: VerB
2. versicolorin A => 6-demethylsterigmatocystin
3. SAM + 6-demethylsterigmatocystin => sterigmatocystin + H+ + SAH
   catalysed by: DmtA (inhibited by N-ethylmaleimide)

Pathway name: sterigmatocystin biosynthesis

Identifier: PWY-5956
